Schematic depiction of a model showing the effects of copper-based nanoparticles on copper homeostasis and compensatory biochemical responses in cells
An Activity-Based Sensing
Approach to Monitor Nanomaterial-Promoted
Changes in Labile Metal Pools in Living Systems. Javier Bonet-Aleta, et al. Chem Biomed Imaging. 2026 Jan 15;4(4). PMC13126392, F6

Schematic depiction of a model showing the effects of copper-based nanoparticles on copper homeostasis and compensatory biochemical responses in cells. (a) A basal, physiological scenario where copper and intracellular redox status are under normal and regulated homeostatic control. (b) A high-copper perturbation scenario following nanoparticle internalization and copper ion leaching where a significant pool of labile Cu­(II) is generated. To overcome this acute or chronic aberrant exposure to excess of this metal and accompanying oxidative stress, cells sequester excess copper via GSH and NRF2 antioxidant pathways with concomitant upregulation of the copper ion export protein ATP7B to promote copper efflux and downregulation of the copper ion import protein CTR1 to block copper influx

Automatic matches of the figure's words to Homo sapiens gene names (unchecked): CALCR, SLC31A1, CCDC174, ATP7B, GABPA, NFE2L2
